Organism: Bos taurus
Type: enzyme
General function: Energy production and conversion
Specific function: Core subunit of the mitochondrial membrane respiratory chain NADH dehydrogenase (Complex I) that is believed to belong to the minimal assembly required for catalysis. Complex I functions in the transfer of electrons from NADH to the respiratory chain. The immediate electron acceptor for the enzyme is believed to be ubiquinone.

Associated metabolites
Ubiquinol; QH2; NADH; Ubiquinone; Ubiquinol-6

Protein: NADH-ubiquinone oxidoreductase chain 4 (gene ND4, UniProt Q6JTD6, BMDBP00299)